L-Octanoylcarnitine (cpd01833) in ModelSEED biochemistry

formula C15H29NO4, charge 0, mass 287.0; SMILES CCCCCCCC(=O)O[C@H](CC(=O)[O-])C[N+](C)(C)C; InChIKey CXTATJFJDMJMIY-CYBMUJFWSA-N

Synonyms: (3-carboxylato-2-octanoyloxy-propyl)-trimethyl-ammonium; (3R)-3-octanoyloxy-4-(trimethylammonio)butanoate; O-octanoyl-L-carnitine; L-octanoyl-L-carnitine; O-octanoyl-(R)-carnitine; O-octanoyl-R-carnitine; octanoyl-carnitine

KEGG C02838; MetaCyc L-OCTANOYLCARNITINE; ChEBI 18102

Formed in:
- Carnitine + Octanoyl-CoA <=> CoA + L-Octanoylcarnitine (rxn02681, EC 2.3.1.137)
- Carnitine [outside] + L-Octanoylcarnitine [inside] <=> Carnitine [inside] + L-Octanoylcarnitine [outside] (rxn52857)